Source: MiMeDB, the Microbial Metabolites Database

Reactions (main precursor => main product):
2,3-Dihydro-2,3-dihydroxybenzoic acid => 2,3-dihydroxybenzoic acid; enzyme: 2,3-dihydro-2,3-dihydroxybenzoate dehydrogenase; found in 1 microbe, among them Escherichia coli; source PathBank
L-Aspartyl-4-phosphate => L-Aspartate-semialdehyde; enzyme: Aspartate-semialdehyde dehydrogenase; found in 1 microbe, among them Escherichia coli; source PathBank
D-threo-Isocitric acid => Oxoglutaric acid; enzyme: Isocitrate dehydrogenase [NADP]; found in 1 microbe, among them Escherichia coli; source PathBank
Oxoglutaric acid => Succinyl-CoA; enzyme: Dihydrolipoyl dehydrogenase; found in 1 microbe, among them Escherichia coli; source PathBank
Succinic acid => Fumaric acid; enzyme: Succinate dehydrogenase iron-sulfur subunit; found in 1 microbe, among them Escherichia coli; source PathBank
Malic acid => Oxalacetic acid; enzyme: Malate dehydrogenase; found in 1 microbe, among them Escherichia coli; source PathBank
D-Glyceraldehyde 3-phosphate => Glyceric acid 1,3-biphosphate; enzyme: Glyceraldehyde-3-phosphate dehydrogenase A; found in 1 microbe; source PathBank
D-Alanine => Hydroquinone; enzyme: D-amino acid dehydrogenase; found in 1 microbe, among them Escherichia coli; source PathBank
Oxoglutaric acid => L-Glutamic acid; enzyme: NADP-specific glutamate dehydrogenase; found in 1 microbe, among them Escherichia coli; source PathBank
N2-Succinyl-L-glutamic acid 5-semialdehyde => N2-succinylglutamate; enzyme: N-succinylglutamate 5-semialdehyde dehydrogenase; found in 1 microbe, among them Escherichia coli; source PathBank
4-(γ-glutamylamino)butanal => 4-(Glutamylamino) butanoate; enzyme: NADP/NAD-dependent aldehyde dehydrogenase PuuC; found in 1 microbe, among them Escherichia coli; source PathBank
4-Aminobutyraldehyde => gamma-Aminobutyric acid; enzyme: Gamma-aminobutyraldehyde dehydrogenase; found in 1 microbe, among them Escherichia coli; source PathBank
Succinic acid semialdehyde => Succinic acid; enzyme: Succinate-semialdehyde dehydrogenase [NADP(+)] GabD; found in 1 microbe, among them Escherichia coli; source PathBank
Succinic acid semialdehyde => Succinic acid; enzyme: Succinate semialdehyde dehydrogenase [NAD(P)+] Sad; found in 1 microbe, among them Escherichia coli; source PathBank
3-Phosphoglyceric acid => Phosphohydroxypyruvic acid; enzyme: D-3-phosphoglycerate dehydrogenase; found in 1 microbe, among them Escherichia coli; source PathBank
L-Histidinol => L-Histidinal; enzyme: Histidinol dehydrogenase; found in 1 microbe, among them Escherichia coli; source PathBank
L-Histidinal => L-Histidine; enzyme: Histidinol dehydrogenase; found in 1 microbe, among them Escherichia coli; source PathBank
3-Isopropylmalate => 2-Isopropyl-3-oxosuccinate; enzyme: 3-isopropylmalate dehydrogenase; found in 1 microbe, among them Escherichia coli; source PathBank
3-Dehydro-shikimate => Shikimic acid; enzyme: Quinate/shikimate dehydrogenase; found in 1 microbe, among them Escherichia coli; source PathBank
L-Aspartate-semialdehyde => L-Homoserine; enzyme: Bifunctional aspartokinase/homoserine dehydrogenase 1; found in 1 microbe, among them Escherichia coli; source PathBank
Glyceric acid 1,3-biphosphate => D-Glyceraldehyde 3-phosphate; enzyme: Glyceraldehyde-3-phosphate dehydrogenase A; found in 1 microbe, among them Escherichia coli; source PathBank
Galactose 1-phosphate => D-tagatofuranose 6-phosphate; enzyme: Galactitol 1-phosphate 5-dehydrogenase; found in 1 microbe, among them Escherichia coli; source PathBank
Lactaldehyde => L-Lactic acid; enzyme: Lactaldehyde dehydrogenase; found in 1 microbe, among them Escherichia coli; source PathBank
L-Lactic acid => Pyruvic acid; enzyme: L-lactate dehydrogenase; found in 1 microbe, among them Escherichia coli; source PathBank
Dihydroxyacetone phosphate => Glycerol 3-phosphate; enzyme: Glycerol-3-phosphate dehydrogenase [NAD(P)+]; found in 1 microbe, among them Escherichia coli; source PathBank
Pyruvic acid => Carbon dioxide; enzyme: Pyruvate dehydrogenase complex protein X component, mitochondrial; found in 1 microbe; source PathBank
Isocitric acid => Oxoglutaric acid; enzyme: Homoisocitrate dehydrogenase, mitochondrial; found in 1 microbe; source PathBank
Oxoglutaric acid => Succinyl-CoA; enzyme: Dihydrolipoyllysine-residue acetyltransferase component of pyruvate dehydrogenase complex, mitochondrial; found in 1 microbe; source PathBank
Succinic acid => Fumaric acid; enzyme: Succinate dehydrogenase [ubiquinone] iron-sulfur subunit, mitochondrial; found in 1 microbe
UDP-N-Acetyl-D-mannosamine => UDP-N-acetyl-α-D-mannosaminuronate; enzyme: UDP-N-acetyl-D-mannosamine dehydrogenase; found in 1 microbe, among them Escherichia coli; source PathBank
D-Erythrose 4-phosphate => 4-Phospho-D-erythronate; enzyme: D-erythrose-4-phosphate dehydrogenase; found in 1 microbe, among them Escherichia coli; source PathBank
4-Phospho-D-erythronate => 2-Oxo-3-hydroxy-4-phosphobutanoic acid; enzyme: Erythronate-4-phosphate dehydrogenase; found in 1 microbe, among them Escherichia coli; source PathBank
O-Phospho-4-hydroxy-L-threonine => 2-Amino-3-oxo-4-phosphonooxybutyrate; enzyme: 4-hydroxythreonine-4-phosphate dehydrogenase; found in 1 microbe, among them Escherichia coli; source PathBank
beta-D-Glucose 6-phosphate => 6-Phosphonoglucono-D-lactone; enzyme: Glucose-6-phosphate 1-dehydrogenase; found in 1 microbe, among them Escherichia coli; source PathBank
Uridine diphosphate glucose => UDP-Glucuronic acid; enzyme: UDP-glucose 6-dehydrogenase; found in 1 microbe, among them Escherichia coli; source PathBank
Inosinic acid => Xanthylic acid; enzyme: Inosine-5'-monophosphate dehydrogenase; found in 1 microbe, among them Escherichia coli; source PathBank
Glycerol 3-phosphate => Menaquinol 8; enzyme: Anaerobic glycerol-3-phosphate dehydrogenase subunit C; found in 1 microbe, among them Escherichia coli; source PathBank
Glycerol 3-phosphate => Ubiquinol-1; enzyme: Glycerol-3-phosphate dehydrogenase [NAD(P)+]; found in 1 microbe, among them Escherichia coli; source PathBank
Phenylpyruvic acid => D-phenylalanine; enzyme: D-amino acid dehydrogenase; found in 1 microbe, among them Escherichia coli; source PathBank
Protoporphyrinogen IX => Hydrogen peroxide; enzyme: Protoporphyrinogen IX dehydrogenase [quinone]; found in 1 microbe, among them Escherichia coli; source PathBank
MK-8 => Protoporphyrin IX; enzyme: Protoporphyrinogen IX dehydrogenase [quinone]; found in 1 microbe, among them Escherichia coli; source PathBank
D-Alanine => Pyruvic acid; enzyme: D-amino acid dehydrogenase; found in 1 microbe, among them Escherichia coli; source PathBank
Fructose 6-phosphate => Mannitol 1-phosphate; enzyme: Mannitol-1-phosphate 5-dehydrogenase; found in 1 microbe, among them Escherichia coli; source PathBank
cis-3-(3-Carboxyethenyl)-3,5-cyclohexadiene-1,2-diol => 2-Hydroxy-3-(4-hydroxyphenyl)propenoic acid; enzyme: 3-phenylpropionate-dihydrodiol/cinnamic acid-dihydrodiol dehydrogenase; found in 1 microbe, among them Escherichia coli; source PathBank
Acetaldehyde => Hydrogen Ion; enzyme: Acetaldehyde dehydrogenase; found in 1 microbe, among them Escherichia coli; source PathBank
L-Threonine => L-2-Amino-3-oxobutanoic acid; enzyme: L-threonine 3-dehydrogenase; found in 1 microbe, among them Escherichia coli; source PathBank
Dihydrolipoamide => S-Acetyldihydrolipoamide; enzyme: Dihydrolipoyllysine-residue acetyltransferase component of pyruvate dehydrogenase complex; found in 1 microbe, among them Escherichia coli; source PathBank
Dihydrolipoamide => (S)-Succinyldihydrolipoamide; enzyme: Dihydrolipoyllysine-residue acetyltransferase component of pyruvate dehydrogenase complex; found in 1 microbe; source PathBank
1-Amino-2-propanol => Aminoacetone; enzyme: Glycerol dehydrogenase; found in 1 microbe, among them Escherichia coli; source PathBank
6-phospho-2-dehydro-D-gluconic acid => D-Ribulose 5-phosphate; enzyme: 6-phosphogluconate dehydrogenase, decarboxylating; found in 1 microbe, among them Escherichia coli; source PathBank
2-Aminomalonate semialdehyde => L-Serine; enzyme: NADP-dependent 3-hydroxy acid dehydrogenase YdfG; found in 1 microbe, among them Escherichia coli; source PathBank
2-Deoxygluconate => 3-Dehydro-2-deoxy-D-gluconate; enzyme: 2-dehydro-3-deoxy-D-gluconate 5-dehydrogenase; found in 1 microbe, among them Escherichia coli; source PathBank
Quinate => 3-Dehydroquinate; enzyme: Quinate/shikimate dehydrogenase; found in 1 microbe, among them Escherichia coli; source PathBank
Tartaric acid => 2-Hydroxy-3-oxosuccinate; enzyme: D-malate dehydrogenase [decarboxylating]; found in 1 microbe, among them Escherichia coli; source PathBank
Sorbitol-6-phosphate => Fructose 6-phosphate; enzyme: Sorbitol-6-phosphate 2-dehydrogenase; found in 1 microbe, among them Escherichia coli; source PathBank
(2-Naphthyl)methanol => 2-Naphthaldehyde; enzyme: Aldehyde-alcohol dehydrogenase; found in 1 microbe, among them Escherichia coli; source PathBank
Phenylacetaldehyde => Phenylacetic acid; enzyme: Phenylacetaldehyde dehydrogenase; found in 1 microbe, among them Escherichia coli; source PathBank
3-Hydroxyadipyl-CoA => 3-Oxoadipyl-CoA; enzyme: 3-hydroxyadipyl-CoA dehydrogenase; found in 1 microbe, among them Escherichia coli; source PathBank
Cis-3-(3-carboxyethyl)-3,5-cyclohexadiene-1,2-diol => 2-Hydroxy-3-(4-hydroxyphenyl)propenoic acid; enzyme: 3-phenylpropionate-dihydrodiol/cinnamic acid-dihydrodiol dehydrogenase; found in 1 microbe, among them Escherichia coli; source PathBank
Glycolaldehyde => Glycolic acid; enzyme: Lactaldehyde dehydrogenase; found in 1 microbe, among them Escherichia coli; source PathBank
(S)-Ureidoglycolic acid => Oxalureate; enzyme: Ureidoglycolate dehydrogenase (NAD(+)); found in 1 microbe, among them Escherichia coli; source PathBank
gamma-Glutamyl-gamma-butyraldehyde => g-Glutamyl-g-aminobutyric acid; enzyme: NADP/NAD-dependent aldehyde dehydrogenase PuuC; found in 1 microbe, among them Escherichia coli; source PathBank
L-Galactonate => D-Tagaturonate; enzyme: L-galactonate-5-dehydrogenase; found in 1 microbe, among them Escherichia coli; source PathBank

Reaction type: Dehydrogenation